EC 3.4.21.4: trypsin (BRENDA) (part 9 of 19)
Reaction: preferential cleavage: Arg-/-, Lys-/-

Inhibitors (-) (continued):
- urinary trypsin inhibitor a Kunitz type protease inhibitor; Rattus norvegicus [Taie 2008]
- urinary trypsin inhibitor also known as bikunin; Mus musculus [Nobuoka 2009]
- urinary trypsin inhibitor also known as ulinastatin; Homo sapiens [Tsujimura 2008]
- Vigna angularis trypsin inhibitor (from adzuki beans, 13 kDa, isolated by heat treatment and ammonium sulfate fractionation); Bos taurus [Wati 2010]
- Vigna mungo trypsin inhibitor (purification of the Bowman-Birk proteinase inhibitor from the seeds of black gram, Vigna mungo cv. TAU-1. 8041.5 Da by mass spectrometry, pI 4.3-6.0, stable up to 80°C and at pH 2.0-12.0, analysis of the secondary structural conformation, overview, exhibts non-competitive-type inhibitory activity against both bovine pancreatic trypsin); Bos taurus [Prasad 2010]
- wild-type soybean inhibitor (WBTI); Sus scrofa [Zhang 2009]
- zeamatin; Sus scrofa [Schimoler-O'Rourke 2001]
- Zn2+; Sus scrofa, Sardinella aurita [Jeohn 1995, Ben Khaled 2011]
- Zn2+ (10 mM, 31.6% inhibition); Cirrhinus mrigala [Khangembam 2015]
- Zn2+ (18% inhibition at 5 mM); Boops boops [Barkia 2009]
- Zn2+ (71% inhibition at 5 mM); Sepia officinalis [Balti 2009]

Ki:
- Glycine max trypsin inhibitor inhibition kinetics, overview; Bos taurus [Guerrero-Beltran 2009]
- enzyme inhibition kinetic analysis of wild-type inhibitor and mutants, Lys33GP, Lys33K/F, and Lys16 peptide, overview; Bos taurus [Qi 2010]
- pseudo-first-order inhibition kinetics for trypsin, overview; Homo sapiens [Avanzo 2009]
- 0.000000014 mM for Putranjiva roxburghii trypsin inhibitor (in 50 mM Tris-HCl buffer, pH 8.0 containing 20 mM CaCl2 and 0.001 N HCl, at 30°C); Bos taurus [Chaudhary 2008]
- 0.000000063 mM for cMCoTI-II (pH not specified in the publication, temperature not specified in the publication); Bos taurus [Garcia Boy 2009]
- 0.00000008 mM for cyclic SFTI (pH not specified in the publication, temperature not specified in the publication); Bos taurus [Garcia Boy 2009]
- 0.0000001 mM for [Lys5]-SFTI-1 (pH 8.1, 37°C); Bos taurus [Pereira 2009]
- 0.00000015 mM for acyclic SFTI (pH not specified in the publication, temperature not specified in the publication); Bos taurus [Garcia Boy 2009]
- 0.0000003 mM for DOTA-SFTI (pH not specified in the publication, temperature not specified in the publication); Bos taurus [Garcia Boy 2009]
- 0.00000043 mM for oMCoTI-II (pH not specified in the publication, temperature not specified in the publication); Bos taurus [Garcia Boy 2009]
- 0.0000017 mM for DMTI-II; Bos taurus [Mello 2002]
- 0.0000029 mM for Bovine pancreatic trypsin inhibitor (recombinant inhibitor from Pichia pastoris, in 50 mM Tris-HCl, 150 mM NaCl, 5 mM CaCl2, pH 7.5 containing 0.1% (w/v) bovine serum albumin, at 25°C); Rattus norvegicus [Yang 2008]
- 0.000003 mM for Apios Americana trypsin inhibitor; Bos taurus [Zhang 2008a]
- 0.0000031 mM for clispin (pH 8.0, 37°C); Homo sapiens [Avanzo 2009]
- 0.00000805 mM for Nalpha-tosylglycyl-3-amidino-DL-phenylalanine-methyl ester (native enzyme); Rattus norvegicus [Reyda 2003]
- 0.00001 mM for [Arg5]-SFTI-1 (pH 8.1, 37°C); Bos taurus [Pereira 2009]
- 0.000013 mM for Kunitz domain 1 of tissue factor pathway inhibitor-2; Bos taurus [Schmidt 2005b]
- 0.0000188 mM for SVIGCWTKSIPPRPCFVK-amide (in 10 mM phosphate buffer, pH 7.4, containing 2.7 mM KCl and 137 mM NaCl, at 37°C); Homo sapiens [Song 2008]
- 0.000021 mM for Nalpha-(2-naphthylsulfonyl)-L-3-amidino-phenylalanine-isopecotinic acid methylester; Fusarium oxysporum [Dullweber 2001]
- 0.0000247 mM for 2,7-bis(4-amidinobenzylidene)-cycloheptan-1-one (variant X(99/175/190)rT containing the 99-loop the 175-loop (Ser172, Ser173, Phe174, Ile175) and Ala190 of factor Xa); Rattus norvegicus [Reyda 2003]
- 0.000031 mM for leupeptin (in 10 mM Tris, 20 mM CaCl2, pH 7.4, at 37°C); Homo sapiens [Chen 2009]
- 0.00004 mM for Plathymenia foliolosa trypsin inhibitor (at 37°C, in Tris-HCl buffer (100 mM), pH 8.0); Bos taurus [Ramos 2008]
- 0.000042 mM for Nalpha-(2-naphthylsulfonyl)-L-3-amidino-phenylalanine-4'-methylpiperidide; Fusarium oxysporum [Dullweber 2001]
- 0.000044 mM for Nalpha-(2-naphthylsulfonyl)-L-3-amidino-phenylalanine-4'-acetyl-piperazide; Fusarium oxysporum [Dullweber 2001]
- 0.000054 mM for 2,7-bis(4-amidinobenzylidene)-cycloheptan-1-one (variant X99rT containing the 99-loop (Glu97,Tyr99) of factor Xa); Rattus norvegicus [Reyda 2003]
- 0.0000542 mM for SVIGCWTRSIPPRPCFVK-amide (in 10 mM phosphate buffer, pH 7.4, containing 2.7 mM KCl and 137 mM NaCl, at 37°C); Homo sapiens [Song 2008]
- 0.0001 mM for (2R,4R)-4-phenyl-1-[Nalpha-(7-methoxy-2-naphthalenesulfonyl)-L-arginyl]-2-piperidinecarboxylic acid (pH 8.1, 37°C); Bos taurus [Hijikata-Okunomiya 2000]
- 0.00012 mM for Nalpha-(2-naphthylsulfonyl)-L-3-amidino-phenylalanine-piperazide; Fusarium oxysporum [Dullweber 2001]
- 0.000122 mM for 2,7-bis(4-amidinobenzylidene)-cycloheptan-1-one (native enzyme); Rattus norvegicus [Reyda 2003]
- 0.00022 mM for [Phe5]-SFTI-1 (pH 8.1, 37°C); Bos taurus [Pereira 2009]
- 0.00022 mM for Nalpha-(2-naphthylsulfonyl)-L-3-amidino-phenylalanine-isopecotinic acid; Fusarium oxysporum [Dullweber 2001]
- 0.0003 mM for 2,7-bis(4-amidinobenzylidene)cycloheptan-1-one (pH 8.0, mutant enzyme S190A); Bos taurus [Rauh 2002]
- 0.0003098 mM for Vigna mungo trypsin inhibitor (pH 8.2, 37°C); Bos taurus [Prasad 2010]
- 0.0004 mM for 2,7-bis(4-amidinobenzylidene)cycloheptan-1-one (pH 8.0, wild-type enzyme); Bos taurus [Rauh 2002]
- 0.0004 mM for AVNIPFKVHFRCKAAFC (in 50 mM Tris-HCl, pH 7.8, at 37°C); Bos taurus [Li 2008]
- 0.00041 mM for CRC 220; Fusarium oxysporum [Dullweber 2001]
- 0.00066 mM for Nalpha-(2-naphthylsulfonyl)-L-3-amidino-phenylalanine-D-pipecolic acid; Fusarium oxysporum [Dullweber 2001]
- 0.0007 mM for 2,7-bis(4-amidinobenzylidene)cycloheptan-1-one (pH 8.0, mutant enzyme E97N/Y99L); Bos taurus [Rauh 2002]
- 0.000849 mM for LEKTI (pH 7.4, 25°C); Homo sapiens [Mitsudo 2003]
- 0.0009 mM for 2,7-bis(4-amidinobenzylidene)cycloheptan-1-one (pH 8.0, mutant enzyme E97N/Y99L/S190A); Bos taurus [Rauh 2002]
- 0.0011 mM for Nalpha-(2-naphthylsulfonyl)-L-3-amidino-phenylalanine-D-pipecolic acid methyl ester; Fusarium oxysporum [Dullweber 2001]
- 0.00152 mM for Nalpha-tosylglycyl-3-amidino-DL-phenylalanine-methyl ester (variant X99rT containing the 99-loop (Glu97, Tyr99) of factor Xa); Rattus norvegicus [Reyda 2003]
- 0.0016 mM for bis(p-amidinosalicylidene-L-alaninato)iron(III); Bos taurus [Toyota 2001]
- 0.0018 mM for bis(m-amidinosalicylidene-L-alaninato)iron(III); Bos taurus [Toyota 2001]
- 0.0023 mM for [4-(6-chloro-naphthalene-2-sulfonyl)-piperazin-1-yl]-(3,4,5-6-tetrahydro-[2H-1,4']bipyridinyl-4yl)-methanone (pH 8.0, mutant enzyme E97N/Y99L); Bos taurus [Rauh 2002]
- 0.0023 mM for Spinacia oleracea trypsin inhibitor (in 0.1 M Tris_HCl (pH 8.0) at 37°C); Bos taurus [Kang 2009]
- 0.0027 mM for benzamidine (pH 7.6, recombinant enzyme); Streptomyces griseus [Page 2003]
- 0.0028 mM for m-amidinosalicylidene-L-alaninato(aqua)copper(II); Bos taurus [Toyota 2001]
- 0.0042 mM for p-amidinosalicylidene-L-alaninato(aqua)copper(II); Bos taurus [Toyota 2001]
- 0.0048 mM for benzamidine (pH 7.6, mutant enzyme T190S); Streptomyces griseus [Page 2003]
- 0.00605 mM for [4-(6-chloro-naphthalene-2-sulphonyl)piperazin-1-yl]-(3,4,5,6-tetrahydro-[2H-1,4']bipyridinyl-4-yl)-methanone (variant X(99/175/190)rT containing the 99-loop the 175-loop (Ser172, Ser173, Phe174, Ile175) and Ala190 of factor Xa); Rattus norvegicus [Reyda 2003]
- 0.00651 mM for benzamidine (native enzyme); Rattus norvegicus [Reyda 2003]
- 0.0067 mM for [4-(6-chloro-naphthalene-2-sulfonyl)-piperazin-1-yl]-(3,4,5-6-tetrahydro-[2H-1,4']bipyridinyl-4yl)-methanone (pH 8.0, mutant enzyme E97N/Y99L/S190A); Bos taurus [Rauh 2002]
- 0.008 mM for [4-(6-chloro-naphthalene-2-sulfonyl)-piperazin-1-yl]-(3,4,5-6-tetrahydro-[2H-1,4']bipyridinyl-4yl)-methanone (pH 8.0, mutant enzyme S190A); Bos taurus [Rauh 2002]
- 0.00871 mM for Nalpha-tosylglycyl-3-amidino-DL-phenylalanine-methyl ester (variant X(99/175/190)rT containing the 99-loop the 175-loop (Ser172, Ser173, Phe174, Ile175) and Ala190 of factor Xa); Rattus norvegicus [Reyda 2003]
- 0.0099 mM for benzamidine (pH 7.6, mutant enzyme T190A); Streptomyces griseus [Page 2003]
- 0.0116 mM for napsagatran; Fusarium oxysporum [Dullweber 2001]
- 0.0134 mM for [4-(6-chloro-naphthalene-2-sulfonyl)-piperazin-1-yl]-(3,4,5-6-tetrahydro-[2H-1,4']bipyridinyl-4yl)-methanone (pH 8.0, wild-type enzyme); Bos taurus [Rauh 2002]
- 0.0164 mM for benzamidine (pH 7.6, mutant enzyme T190P); Streptomyces griseus [Page 2003]
- 0.0256 mM for [4-(6-chloro-naphthalene-2-sulphonyl)piperazin-1-yl]-(3,4,5,6-tetrahydro-[2H-1,4']bipyridinyl-4-yl)-methanone (native enzyme); Rattus norvegicus [Reyda 2003]
- 0.026 mM for Nafamostat; Bos taurus [Ramjee 2000]
- 0.03 mM for napsagatran ethylester; Fusarium oxysporum [Dullweber 2001]
- 0.0322 mM for benzamidine (variant X99rT containing the 99-loop (Glu97, Tyr99) of factor Xa); Rattus norvegicus [Reyda 2003]
- 0.034 mM for benzamidine (pH 8.0, mutant enzyme S190A); Bos taurus [Rauh 2002]
- 0.036 mM for benzamidine (pH 8.0, mutant enzyme E97N/Y99L); Bos taurus [Rauh 2002]
- 0.039 mM for benzamidine (pH 8.0, wild-type enzyme); Bos taurus [Rauh 2002]
- 0.0445 mM for [4-(6-chloro-naphthalene-2-sulphonyl)piperazin-1-yl]-(3,4,5,6-tetrahydro-[2H-1,4']bipyridinyl-4-yl)-methanone (variant X99rT containing the 99-loop (Glu97,Tyr99) of factor Xa); Rattus norvegicus [Reyda 2003]
- 0.053 mM for benzamidine (pH 8.0, mutant enzyme E97N/Y99L/S190A); Bos taurus [Rauh 2002]
- 0.143 mM for benzamidine (variant X(99/175/190)rT containing the 99-loop the 175-loop (Ser172,Ser173, Phe174, Ile175) and Ala190 of factor Xa); Rattus norvegicus [Reyda 2003]
- 0.197 mM for benzamidine (pH 7.6, mutant enzyme T190V); Streptomyces griseus [Page 2003]

IC50:
- 0.000006 mM for soybean Kunitz trypsin inhibitor (in 100 mM Tris-HCl, pH 8); Plutella xylostella [Yang 2009]
- 0.000009 mM for Soybean trypsin inhibitor (IC50: 0.000009 mM); Bos taurus [Hijikata-Okunomiya 2000]
- 0.00003 mM for nafamostat mesilate (IC50: 0.00003 mM); Bos taurus [Hijikata-Okunomiya 2000]
- 0.00008 mM for mustard trypsin inhibitor 2 (in 100 mM Tris-HCl, pH 8); Plutella xylostella [Yang 2009]
- 0.0002 mM for leupeptin (IC50: 0.0002 mM); Bos taurus [Hijikata-Okunomiya 2000]
- 0.0003 mM for 1-[N2-[(7-methoxynaphthalen-2-yl)sulfonyl]-L-arginyl]-4-phenylpiperidine-2-carboxylic acid (IC50: 0.0003 mM); Bos taurus [Hijikata-Okunomiya 2000]
- 0.0013 mM for lily bulb trypsin inhibitor (in 50 M Tris-HCl (pH 8.0), at 25°C); Bos taurus [Zhang 2008b]
- 0.019 mM for small glossy black soybean trypsin inhibitor (in 0.1 M Tris-HCl (pH 7.4), at 37°C); Bos taurus [Ye 2009]
- 0.04 mM for antipain (IC50: 0.04 mM); Bos taurus [Hijikata-Okunomiya 2000]

KM:
- influence of pH-value on Km-value of wild-type and mutant enzymes; Rattus norvegicus [Chobert 1998]
- kinetics; Sitophilus zeamais [Silva 2010]
- peptide synthesis using 4-amidino- and 4-guanidinophenyl esters of Nalpha-tert-butyloxycarbonyl-amino acid as acyl donor components with two types of acyl acceptors, overview; Gadus morhua [Fuchise 2010]
- the mutations C191A and C220A decrease the activity of trypsin by 20-200fold as measured by the ratio of turnover number to Km-value for the hydrolysis of amide substrates, ester hydrolysis is decreased by less than 10fold; Rattus norvegicus [Wang 1997]
- 0.00015 mM for FITC-casein (pH 7.0, 37°C); Sus scrofa [Finehout 2005]
- 0.00016 mM for FITC-casein (pH 8.6, 37°C); Sus scrofa [Finehout 2005]
- 0.000167 mM for succinyl-Ala-Ala-Pro-Trp-7-amido-4-methylcoumarin (pH 8.0, 37°C, mutant enzyme D189S/DELTA223); Rattus norvegicus [Pal 2004]
- 0.00017 mM for tosyl-Gly-Pro-Arg-4-nitroanilide (pH 8.3); Bos taurus [Leiros 2004]
- 0.000209 mM for FITC-casein (pH 7.5, 37°C); Sus scrofa [Finehout 2005]
- 0.000215 mM for FITC-casein (pH 8.1, 37°C); Sus scrofa [Finehout 2005]
- 0.00028 mM for benzyloxycarbonyl-L-leucyl-L-arginyl-L-arginine-4-methylcoumaryl-7-amide (pH 8.0, 37°C, trypsin A); Lateolabrax japonicus [Cai 2011]
- 0.0003 mM for benzyloxycarbonyl-L-valyl-L-leucyl-L-lysine-4-methylcoumaryl-7-amide (pH 8.0, 37°C, trypsin A); Lateolabrax japonicus [Cai 2011]
- 0.00036 mM for benzyloxycarbonyl-L-leucyl-L-arginyl-L-arginine-4-methylcoumaryl-7-amide (pH 8.0, 37°C, trypsin B); Lateolabrax japonicus [Cai 2011]
- 0.00038 mM for benzyloxycarbonyl-L-glutaminyl-L-arginyl-L-arginine-4-methylcoumaryl-7-amide (pH 8.0, 37°C, trypsin B); Lateolabrax japonicus [Cai 2011]
- 0.00039 mM for benzyloxycarbonyl-L-leucyl-L-lysyl-L-arginine-4-methylcoumaryl-7-amide (pH 8.0, 37°C, trypsin A); Lateolabrax japonicus [Cai 2011]
- 0.0004 mM for 2-aminobenzoyl-AGNRGAGQ-(2,4-dinitrophenyl-ethylene diamine) (at 30°C in 100 mM Tris-HCl buffer pH 8.5); Tenebrio molitor [Lopes 2006]
- 0.00049 mM for benzyloxycarbonyl-Gln-Arg-Arg-7-amido-4-methylcoumarin (pH 8.0, 37°C); Channa argus [Zhou 2012]
- 0.0005 mM for 2-aminobenzoyl-AGHRGAGQ-(2,4-dinitrophenyl-ethylene diamine) (pH 8.5, 30°C); Periplaneta americana [Marana 2002]
- 0.0005 mM for Abz-FRFK-EDDnp (pH 8.0, 25°C); Colossoma macropomum [Marcuschi 2010]
- 0.00053 mM for benzyloxycarbonyl-L-valyl-L-leucyl-L-lysine-4-methylcoumaryl-7-amide (pH 8.0, 37°C, trypsin B); Lateolabrax japonicus [Cai 2011]
- 0.00054 mM for benzyloxycarbonyl-L-glutaminyl-L-arginyl-L-arginine-4-methylcoumaryl-7-amide (pH 8.0, 37°C, trypsin A); Lateolabrax japonicus [Cai 2011]
- 0.00058 mM for benzyloxycarbonyl-L-valyl-L-prolyl-L-arginine-4-methylcoumaryl-7-amide (pH 8.0, 37°C, trypsin A); Lateolabrax japonicus [Cai 2011]
- 0.00059 mM for benzyloxycarbonyl-L-valyl-L-prolyl-L-arginine-4-methylcoumaryl-7-amide (pH 8.0, 37°C, trypsin B); Lateolabrax japonicus [Cai 2011]
- 0.00059 mM for benzyloxycarbonyl-Leu-Arg-Arg-7-amido-4-methylcoumarin (pH 8.0, 37°C); Channa argus [Zhou 2012]
- 0.0006 mM for 2-aminobenzoyl-AGHRGAGQ-(2,4-dinitrophenyl-ethylene diamine) (at 30°C in 100 mM Tris-HCl buffer pH 8.5); Tenebrio molitor [Lopes 2006]
- 0.0006 mM for Abz-KRFK-EDDnp (pH 8.0, 25°C); Colossoma macropomum [Marcuschi 2010]
- 0.00064 mM for benzyloxycarbonyl-Glu-Arg-Arg-7-amido-4-methylcoumarin (pH 8.0, 37°C); Channa argus [Zhou 2012]
- 0.0007 mM for benzyloxycarbonyl-L-phenylalaninyl-L-seryl-L-arginine-4-methylcoumaryl-7-amide (pH 8.0, 37°C, trypsin B); Lateolabrax japonicus [Cai 2011]
- 0.0008 mM for o-aminobenzoyl-AMGRGAGQ-(2,4-dinitrophenyl-ethylene diamine) (at 30°C in 100 mM Tris-HCl buffer pH 8.5); Tenebrio molitor [Lopes 2006]
- 0.00082 mM for benzyloxycarbonyl-L-leucyl-L-lysyl-L-arginine-4-methylcoumaryl-7-amide (pH 8.0, 37°C, trypsin B); Lateolabrax japonicus [Cai 2011]
- 0.00086 mM for FITC-casein (pH 7.8, 30°C); Sus scrofa [Finehout 2005]
- 0.000896 mM for tosyl-Gly-Pro-Arg-4-nitroanilide (pH 8.3); salmon [Leiros 2004]
- 0.0009 mM for o-aminobenzoyl-AGGRGKGQ-(2,4-dinitrophenyl-ethylene diamine) (at 30°C in 100 mM Tris-HCl buffer pH 8.5); Periplaneta americana [Lopes 2006]
- 0.00092 mM for benzyloxycarbonyl-Leu-Lys-Arg-7-amido-4-methylcoumarin (pH 8.0, 37°C); Channa argus [Zhou 2012]
- 0.001 mM for Abz-LRFK-EDDnp (pH 8.0, 25°C); Colossoma macropomum [Marcuschi 2010]
- 0.001 mM for Abz-RSFK-EDDnp (pH 8.0, 25°C); Colossoma macropomum [Marcuschi 2010]
- 0.001 mM for o-aminobenzoyl-AKGRGAGQ-(2,4-dinitrophenyl-ethylene diamine) (at 30°C in 100 mM Tris-HCl buffer pH 8.5); Tenebrio molitor [Lopes 2006]
- 0.00102 mM for benzyloxycarbonyl-Phe-Ser-Arg-7-amido-4-methylcoumarin (pH 8.0, 37°C); Channa argus [Zhou 2012]
- 0.0011 mM for o-aminobenzoyl-AGSRGAGQ-(2,4-dinitrophenyl-ethylene diamine) (at 30°C in 100 mM Tris-HCl buffer pH 8.5); Tenebrio molitor [Lopes 2006]
- 0.00112 mM for benzyloxycarbonyl-L-phenylalaninyl-L-seryl-L-arginine-4-methylcoumaryl-7-amide (pH 8.0, 37°C, trypsin A); Lateolabrax japonicus [Cai 2011]
- 0.0012 mM for 2-aminobenzoyl-AGMRGAGQ-(2,4-dinitrophenyl-ethylene diamine) (at 30°C in 100 mM Tris-HCl buffer pH 8.5); Tenebrio molitor [Lopes 2006]
- 0.0012 mM for 2-aminobenzoyl-AKGRGAGQ-(2,4-dinitrophenyl-ethylene diamine) (pH 8.5, 30°C); Periplaneta americana [Marana 2002]
- 0.0012 mM for Nalpha-benzyloxycarbonyl-Lys-p-nitrophenyl ester (without addition of methanol); Bos taurus [Compton 1986]
- 0.0013 mM for 2-aminobenzoyl-AGLRGAGQ-(2,4-dinitrophenyl-ethylene diamine) (at 30°C in 100 mM Tris-HCl buffer pH 8.5); Tenebrio molitor [Lopes 2006]
- 0.0013 mM for 2-aminobenzoyl-AGNRGAGQ-(2,4-dinitrophenyl-ethylene diamine) (pH 8.5, 30°C); Periplaneta americana [Marana 2002]
- 0.0013 mM for o-aminobenzoyl-AAGRGAGQ-(2,4-dinitrophenyl-ethylene diamine) (at 30°C in 100 mM Tris-HCl buffer pH 8.5); Tenebrio molitor [Lopes 2006]
- 0.0013 mM for o-aminobenzoyl-AHGRGAGQ-(2,4-dinitrophenyl-ethylene diamine) (at 30°C in 100 mM Tris-HCl buffer pH 8.5); Tenebrio molitor [Lopes 2006]
- 0.0013 mM for o-aminobenzoyl-ALGRGAGQ-(2,4-dinitrophenyl-ethylene diamine) (at 30°C in 100 mM Tris-HCl buffer pH 8.5); Tenebrio molitor [Lopes 2006]
- 0.0013 mM for o-aminobenzoyl-AYGRGAGQ-(2,4-dinitrophenyl-ethylene diamine) (at 30°C in 100 mM Tris-HCl buffer pH 8.5); Tenebrio molitor [Lopes 2006]
- 0.0014 mM for o-aminobenzoyl-AGVRGAGQ-(2,4-dinitrophenyl-ethylene diamine) (at 30°C in 100 mM Tris-HCl buffer pH 8.5); Tenebrio molitor [Lopes 2006]
- 0.0015 mM for o-aminobenzoyl-AIGRGAGQ-(2,4-dinitrophenyl-ethylene diamine) (at 30°C in 100 mM Tris-HCl buffer pH 8.5); Tenebrio molitor [Lopes 2006]
- 0.0015 mM for o-aminobenzoyl-AVGRGAGQ-(2,4-dinitrophenyl-ethylene diamine) (at 30°C in 100 mM Tris-HCl buffer pH 8.5); Tenebrio molitor [Lopes 2006]
- 0.0016 mM for o-aminobenzoyl-AQGRGAGQ-(2,4-dinitrophenyl-ethylene diamine) (at 30°C in 100 mM Tris-HCl buffer pH 8.5); Tenebrio molitor [Lopes 2006]
- 0.00167 mM for succinyl-Ala-Ala-Pro-Arg-7-amido-4-methylcoumarin (pH 8.0, 37°C, mutant enzyme D189S/DELTA223); Rattus norvegicus [Pal 2004]
- 0.0017 mM for 2-aminobenzoyl-AGLRGAGQ-(2,4-dinitrophenyl-ethylene diamine) (pH 8.5, 30°C); Periplaneta americana [Marana 2002]
- 0.0017 mM for 2-aminobenzoyl-AGTRGAGQ-(2,4-dinitrophenyl-ethylene diamine) (at 30°C in 100 mM Tris-HCl buffer pH 8.5); Tenebrio molitor [Lopes 2006]
- 0.0017 mM for 2-aminobenzoyl-AIGRGAGQ-(2,4-dinitrophenyl-ethylene diamine) (pH 8.5, 30°C); Periplaneta americana [Marana 2002]
- 0.0017 mM for 2-aminobenzoyl-AVGRGAGQ-(2,4-dinitrophenyl-ethylene diamine) (pH 8.5, 30°C); Periplaneta americana [Marana 2002]
- 0.0017 mM for Abz-RRFK-EDDnp (pH 8.0, 25°C); Colossoma macropomum [Marcuschi 2010]
- 0.0017 mM for Abz-RYFK-EDDnp (pH 8.0, 25°C); Colossoma macropomum [Marcuschi 2010]
- 0.0017 mM for o-aminobenzoyl-ASGRGAGQ-(2,4-dinitrophenyl-ethylene diamine) (at 30°C in 100 mM Tris-HCl buffer pH 8.5); Tenebrio molitor [Lopes 2006]
- 0.0018 mM for 2-aminobenzoyl-AAGRGAGQ-(2,4-dinitrophenyl-ethylene diamine) (pH 8.5, 30°C); Periplaneta americana [Marana 2002]
- 0.0018 mM for 2-aminobenzoyl-AGFRGAGQ-(2,4-dinitrophenyl-ethylene diamine) (pH 8.5, 30°C); Periplaneta americana [Marana 2002]
- 0.0018 mM for 2-aminobenzoyl-AGKRGAGQ-(2,4-dinitrophenyl-ethylene diamine) (pH 8.5, 30°C); Periplaneta americana [Marana 2002]
- 0.0018 mM for 2-aminobenzoyl-AGYRGAGQ-(2,4-dinitrophenyl-ethylene diamine) (pH 8.5, 30°C); Periplaneta americana [Marana 2002]
- 0.0018 mM for 2-aminobenzoyl-AMGRGAGQ-(2,4-dinitrophenyl-ethylene diamine) (pH 8.5, 30°C); Periplaneta americana [Marana 2002]
- 0.0018 mM for o-aminobenzoyl-ANGRGAGQ-(2,4-dinitrophenyl-ethylene diamine) (at 30°C in 100 mM Tris-HCl buffer pH 8.5); Tenebrio molitor [Lopes 2006]
- 0.00185 mM for Abz-RHFK-EDDnp (pH 8.0, 25°C); Colossoma macropomum [Marcuschi 2010]
- 0.002 mM for 2-aminobenzoyl-AGGRKAGQ-(2,4-dinitrophenyl-ethylene diamine) (pH 8.5, 30°C); Periplaneta americana [Marana 2002]
- 0.002 mM for o-aminobenzoyl-AFGRGAGQ-(2,4-dinitrophenyl-ethylene diamine) (at 30°C in 100 mM Tris-HCl buffer pH 8.5); Tenebrio molitor [Lopes 2006]
- 0.002 mM for o-aminobenzoyl-AGGRGLGQ-(2,4-dinitrophenyl-ethylene diamine) (at 30°C in 100 mM Tris-HCl buffer pH 8.5); Periplaneta americana [Lopes 2006]
- 0.002 mM for tosyl-Gly-Pro-Arg-7-amido-4-methylcoumarin (pH 7.6, recombinant enzyme); Streptomyces griseus [Page 2003]
- 0.00217 mM for succinyl-Ala-Ala-Pro-Leu-7-amido-4-methylcoumarin (pH 8.0, 37°C, mutant enzyme D189S/DELTA223); Rattus norvegicus [Pal 2004]
- 0.0022 mM for 2-aminobenzoyl-AHGRGAGQ-(2,4-dinitrophenyl-ethylene diamine) (pH 8.5, 30°C); Periplaneta americana [Marana 2002]
- 0.0023 mM for 2-aminobenzoyl-AGYRGAGQ-(2,4-dinitrophenyl-ethylene diamine) (at 30°C in 100 mM Tris-HCl buffer pH 8.5); Tenebrio molitor [Lopes 2006]
- 0.0023 mM for tosyl-Gly-Pro-Arg-7-amido-4-methylcoumarin (pH 7.6, wild-type enzyme); Streptomyces griseus [Page 2003]
- 0.0024 mM for 2-aminobenzoyl-AGMRGAGQ-(2,4-dinitrophenyl-ethylene diamine) (pH 8.5, 30°C); Periplaneta americana [Marana 2002]
- 0.0024 mM for 2-aminobenzoyl-ANGRGAGQ-(2,4-dinitrophenyl-ethylene diamine) (pH 8.5, 30°C); Periplaneta americana [Marana 2002]
- 0.0024 mM for 2-aminobenzoyl-ASGRGAGQ-(2,4-dinitrophenyl-ethylene diamine) (pH 8.5, 30°C); Periplaneta americana [Marana 2002]
- 0.0024 mM for 2-aminobenzoyl-AYGRGAGQ-(2,4-dinitrophenyl-ethylene diamine) (pH 8.5, 30°C); Periplaneta americana [Marana 2002]
- 0.0024 mM for o-aminobenzoyl-AGGRGGGQ-(2,4-dinitrophenyl-ethylene diamine) (at 30°C in 100 mM Tris-HCl buffer pH 8.5); Periplaneta americana [Lopes 2006]
- 0.0024 mM for o-aminobenzoyl-AGGRGMGQ-(2,4-dinitrophenyl-ethylene diamine) (at 30°C in 100 mM Tris-HCl buffer pH 8.5); Periplaneta americana [Lopes 2006]
- 0.0025 mM for 2-aminobenzoyl-AGGRMAGQ-(2,4-dinitrophenyl-ethylene diamine) (pH 8.5, 30°C); Periplaneta americana [Marana 2002]
- 0.0025 mM for 2-aminobenzoyl-AGVRGAGQ-(2,4-dinitrophenyl-ethylene diamine) (pH 8.5, 30°C); Periplaneta americana [Marana 2002]
- 0.0025 mM for 2-aminobenzoyl-ALGRGAGQ-(2,4-dinitrophenyl-ethylene diamine) (pH 8.5, 30°C); Periplaneta americana [Marana 2002]
- 0.0025 mM for o-aminobenzoyl-AGARGAGQ-(2,4-dinitrophenyl-ethylene diamine) (at 30°C in 100 mM Tris-HCl buffer pH 8.5); Tenebrio molitor [Lopes 2006]
- 0.0026 mM for benzoyl-Arg ethyl ester (alpha-trypsin); Bos taurus [Foucault 1974]
- 0.0027 mM for o-aminobenzoyl-AGGRGVGQ-(2,4-dinitrophenyl-ethylene diamine) (at 30°C in 100 mM Tris-HCl buffer pH 8.5); Periplaneta americana [Lopes 2006]
- 0.0028 mM for o-aminobenzoyl-AGGRGQGQ-(2,4-dinitrophenyl-ethylene diamine) (at 30°C in 100 mM Tris-HCl buffer pH 8.5); Periplaneta americana [Lopes 2006]
- 0.0029 mM for 2-aminobenzoyl-AFGRGAGQ-(2,4-dinitrophenyl-ethylene diamine) (pH 8.5, 30°C); Periplaneta americana [Marana 2002]
- 0.0029 mM for Abz-VRFK-EDDnp (pH 8.0, 25°C); Colossoma macropomum [Marcuschi 2010]
- 0.0029 mM for o-aminobenzoyl-AGGRGSGQ-(2,4-dinitrophenyl-ethylene diamine) (at 30°C in 100 mM Tris-HCl buffer pH 8.5); Periplaneta americana [Lopes 2006]
- 0.00298 mM for FITC-casein (pH 7.8, 58°C); Sus scrofa [Finehout 2005]
- 0.003 mM for o-aminobenzoyl-AGGRGIGQ-(2,4-dinitrophenyl-ethylene diamine) (at 30°C in 100 mM Tris-HCl buffer pH 8.5); Periplaneta americana [Lopes 2006]
- 0.0031 mM for 2-aminobenzoyl-AQGRGAGQ-(2,4-dinitrophenyl-ethylene diamine) (pH 8.5, 30°C); Periplaneta americana [Marana 2002]
- 0.0031 mM for Abz-RPFK-EDDnp (pH 8.0, 25°C); Colossoma macropomum [Marcuschi 2010]
- 0.0031 mM for o-aminobenzoyl-AGFRGAGQ-(2,4-dinitrophenyl-ethylene diamine) (at 30°C in 100 mM Tris-HCl buffer pH 8.5); Tenebrio molitor [Lopes 2006]
- 0.0031 mM for o-aminobenzoyl-AGGRGAGQ-(2,4-dinitrophenyl-ethylene diamine) (at 30°C in 100 mM Tris-HCl buffer pH 8.5); Tenebrio molitor [Lopes 2006]
- 0.0031 mM for o-aminobenzoyl-AGIRGAGQ-(2,4-dinitrophenyl-ethylene diamine) (at 30°C in 100 mM Tris-HCl buffer pH 8.5); Tenebrio molitor [Lopes 2006]
- 0.0032 mM for o-aminobenzoyl-AGGRGHGQ-(2,4-dinitrophenyl-ethylene diamine) (at 30°C in 100 mM Tris-HCl buffer pH 8.5); Periplaneta americana [Lopes 2006]
- 0.0032 mM for o-aminobenzoyl-AIGRGAGQ-(2,4-dinitrophenyl-ethylene diamine) (at 30°C in 100 mM Tris-HCl buffer pH 8.5); Diatraea saccharalis [Lopes 2006]
- 0.0032 mM for tosyl-Gly-Pro-Arg-7-amido-4-methylcoumarin (pH 7.6, recombinant enzyme); Streptomyces griseus [Page 2003]
- 0.00325 mM for Abz-RTFK-EDDnp (pH 8.0, 25°C); Colossoma macropomum [Marcuschi 2010]
- 0.0033 mM for Abz-WRFK-EDDnp (pH 8.0, 25°C); Colossoma macropomum [Marcuschi 2010]
- 0.0033 mM for o-aminobenzoyl-AEGRGAGQ-(2,4-dinitrophenyl-ethylene diamine) (at 30°C in 100 mM Tris-HCl buffer pH 8.5); Tenebrio molitor [Lopes 2006]
- 0.0033 mM for o-aminobenzoyl-AGQRGAGQ-(2,4-dinitrophenyl-ethylene diamine) (at 30°C in 100 mM Tris-HCl buffer pH 8.5); Tenebrio molitor [Lopes 2006]
- 0.00333 mM for FITC-casein (pH 7.8, 37°C); Sus scrofa [Finehout 2005]
- 0.0034 mM for 2-aminobenzoyl-ATGRGAGQ-(2,4-dinitrophenyl-ethylene diamine) (pH 8.5, 30°C); Periplaneta americana [Marana 2002]
- 0.0035 mM for 2-aminobenzoyl-AGGRGAGQ-(2,4-dinitrophenyl-ethylene diamine) (pH 8.5, 30°C); Periplaneta americana [Marana 2002]
- 0.00354 mM for FITC-casein (pH 7.8, 48°C); Sus scrofa [Finehout 2005]
- 0.0036 mM for 2-aminobenzoyl-AGGRLAGQ-(2,4-dinitrophenyl-ethylene diamine) (pH 8.5, 30°C); Periplaneta americana [Marana 2002]
- 0.0036 mM for tosyl-Gly-Pro-Arg-7-amido-4-methylcoumarin (pH 7.6, wild-type enzyme); Streptomyces griseus [Page 2003]
- 0.0037 mM for 2-aminobenzoyl-AEGRGAGQ-(2,4-dinitrophenyl-ethylene diamine) (pH 8.5, 30°C); Periplaneta americana [Marana 2002]
- 0.0037 mM for 2-aminobenzoyl-AGGRAAGQ-(2,4-dinitrophenyl-ethylene diamine) (pH 8.5, 30°C); Periplaneta americana [Marana 2002]
- 0.0037 mM for o-aminobenzoyl-AGGRGNGQ-(2,4-dinitrophenyl-ethylene diamine) (at 30°C in 100 mM Tris-HCl buffer pH 8.5); Periplaneta americana [Lopes 2006]
- 0.0038 mM for 2-aminobenzoyl-AGDRGAGQ-(2,4-dinitrophenyl-ethylene diamine) (pH 8.5, 30°C); Periplaneta americana [Marana 2002]
- 0.0038 mM for Nalpha-benzyloxycarbonyl-Lys-p-nitrophenyl ester (in presence of 10% methanol); Bos taurus [Compton 1986]
- 0.0039 mM for 2-aminobenzoyl-AGGRQAGQ-(2,4-dinitrophenyl-ethylene diamine) (pH 8.5, 30°C); Periplaneta americana [Marana 2002]
- 0.00399 mM for enhanced green fluorescent protein-T1 (in 10 mM Tris, 20 mM CaCl2, pH 7.4, at 37°C); Homo sapiens [Chen 2009]
- 0.004 mM for 2-aminobenzoyl-AGGRVAGQ-(2,4-dinitrophenyl-ethylene diamine) (pH 8.5, 30°C); Periplaneta americana [Marana 2002]

References:
[Compton 1986] Compton, P.D.; Coll, R.J.; Fink, A.L. Effects of methanol cryosolvents on the structural and catalytic properties of bovine trypsin (1986), J. Biol. Chem., 261, 1248-1252.
[Jeohn 1995] Jeohn, G.H.; Serizawa, S.; Iwamatsu, A.; Takahashi, K. Isolation and characterization of gastric trypsin from the microsomal fraction of porcine gastric antral mucosa (1995), J. Biol. Chem., 270, 14748-14755.
[Wang 1997] Wang, E.C.W.; Hung, S.H.; Cahoon, M.; Hedstrom, L. The role of the Cys191-Cys220 disulfide bond in trypsin: new targets for engineering substrate specificity (1997), Protein Eng., 10, 405-411.
[Chobert 1998] Chobert, J.M.; Briant, L.; Leonil, J.; Molle, D.; Haertle, T. Engineering of trypsin and its impact on beta-casein processing (1998), Nahrung, 42, 135-138.
[Foucault 1974] Foucault, G.; Seydoux, F.; Yon, J. Comparative kinetic properties of alpha, beta and psi form of trypsin (1974), Eur. J. Biochem., 47, 295-302.
[Pal 2004] Pal, G.; Patthy, A.; Antal, J.; Graf, L. Mutant rat trypsin selectively cleaves tyrosyl peptide bonds (2004), Anal. Biochem., 326, 190-199.
[Schimoler-O'Rourke 2001] Schimoler-O'Rourke, R.; Richardson, M.; Selitrennikoff, C.P. Zeamatin inhibits trypsin and alpha-amylase activities (2001), Appl. Environ. Microbiol., 67, 2365-2366.
[Marana 2002] Marana, S.R.; Lopes, A.R.; Juliano, L.; Juliano, M.A.; Ferreira, C.; Terra, W.R. Subsites of trypsin active site favor catalysis or substrate binding (2002), Biochem. Biophys. Res. Commun., 290, 494-497.
[Mitsudo 2003] Mitsudo, K.; Jayakumar, A.; Henderson, Y.; Frederick, M.J.; Kang, Y.; Wang, M.; El-Naggar, A.K.; Clayman, G.L. Inhibition of serine proteinases plasmin, trypsin, subtilisin A, cathepsin G, and elastase by LEKTI: a kinetic analysis (2003), Biochemistry, 42, 3874-3881.
[Page 2003] Page, M.J.; Wong, S.L.; Hewitt, J.; Strynadka, N.C.; MacGillivray, R.T. Engineering the primary substrate specificity of Streptomyces griseus trypsin (2003), Biochemistry, 42, 9060-9066.
[Rauh 2002] Rauh, D.; Reyda, S.; Klebe, G.; Stubbs, M.T. Trypsin mutants for structure-based drug design: expression, refolding and crystallisation (2002), Biol. Chem., 383, 1309-1314.
[Hijikata-Okunomiya 2000] Hijikata-Okunomiya, A.; Tamao, Y.; Kikumoto, R.; Okamoto, S. Selective inhibition of trypsin by (2R,4R)-4-phenyl-1-[Nalpha-(7-methoxy-2-naphthalenesulfonyl)-L-arginyl]-2-piperidinecarboxylic acid (2000), J. Biol. Chem., 275, 18995-18999.
[Toyota 2001] Toyota, E.; Ng, K.K.; Sekizaki, H.; Itoh, K.; Tanizawa, K.; James, M.N. X-ray crystallographic analyses of complexes between bovine beta-trypsin and Schiff base copper(II) or iron(III) chelates (2001), J. Mol. Biol., 305, 471-479.
[Dullweber 2001] Dullweber, F.; Stubbs, M.T.; Musil, D.; Sturzebecher, J.; Klebe, G. Factorising ligand affinity: a combined thermodynamic and crystallographic study of trypsin and thrombin inhibition (2001), J. Mol. Biol., 313, 593-614.
[Reyda 2003] Reyda, S.; Sohn, C.; Klebe, G.; Rall, K.; Ullmann, D.; Jakubke, H.D.; Stubbs, M.T. Reconstructing the binding site of factor Xa in trypsin reveals ligand-induced structural plasticity (2003), J. Mol. Biol., 325, 963-977.
[Mello 2002] Mello, G.C.; Oliva, M.L.V.; Sumikawa, J.T.; Machado, O.L.T.; Marangoni, S.; Novello, J.C.; Macedo, M.L.R. Purification and characterization of a new trypsin inhibitor from Dimorphandra mollis seeds (2002), J. Protein Chem., 20, 625-632.
[Leiros 2004] Leiros, H.K.S.; Brandsdal, B.O.; Andersen, O.A.; Os, V.; Leiros, I.; Helland, R.; Otlewski, J.; Willassen, N.P.; Smalas, A.O. Trypsin specificity as elucidated by LIE calculations, X-ray structures, and association constant measurements (2004), Protein Sci., 13, 1056-1070.
[Ramjee 2000] Ramjee, M.K.; Henderson, I.M.; McLoughlin, S.B.; Padova, A. The kinetic and structural characterization of the reaction of nafamostat with bovine pancreatic trypsin (2000), Thromb. Res., 98, 559-569.
[Schmidt 2005b] Schmidt, A.E.; Chand, H.S.; Cascio, D.; Kisiel, W.; Bajaj, S.P. Crystal structure of Kunitz domain 1 (KD1) of tissue factor pathway inhibitor-2 in complex with trypsin. Implications for KD1 specificity of inhibition (2005), J. Biol. Chem., 280, 27832-27838.
[Finehout 2005] Finehout, E.J.; Cantor, J.R.; Lee, K.H. Kinetic characterization of sequencing grade modified trypsin (2005), Proteomics, 5, 2319-2321.
[Lopes 2006] Lopes, A.R.; Juliano, M.A.; Marana, S.R.; Juliano, L.; Terra, W.R. Substrate specificity of insect trypsins and the role of their subsites in catalysis (2006), Insect Biochem. Mol. Biol., 36, 130-140.
[Ye 2009] Ye, X.; Bun Ng, T. A trypsin-chymotrypsin inhibitor with antiproliferative activity from small glossy black soybeans (2009), Planta Med., 75, 550-556.
[Song 2008] Song, G.; Zhou, M.; Chen, W.; Chen, T.; Walker, B.; Shaw, C. HV-BBI--a novel amphibian skin Bowman-Birk-like trypsin inhibitor (2008), Biochem. Biophys. Res. Commun., 372, 191-196.
[Chen 2009] Chen, N.; Zou, J.; Wang, S.; Ye, Y.; Huang, Y.; Gadda, G.; Yang, J.J. Designing protease sensors for real-time imaging of trypsin activation in pancreatic cancer cells (2009), Biochemistry, 48, 3519-3526.
[Kang 2009] Kang, Z.; Jiang, J.H.; Wang, D.; Liu, K.; Du, L.F. Kunitz-type trypsin inhibitor with high stability from Spinacia oleracea L. seeds (2009), Biochemistry, 74, 102-109.
[Li 2008] Li, J.; Wu, J.; Wang, Y.; Xu, X.; Liu, T.; Lai, R.; Zhu, H. A small trypsin inhibitor from the frog of Odorrana grahami (2008), Biochimie, 90, 1356-1361.
[Yang 2008] Yang, L.; Dong, W.; He, J.; Ren, X.; Yan, W. Expression and purification of natural N-terminal recombinant bovine pancreatic trypsin inhibitor from Pichia pastoris (2008), Biol. Pharm. Bull., 31, 1680-1685.
[Zhang 2008a] Zhang, Y.; Kouzuma, Y.; Miyaji, T.; Yonekura, M. Purification, characterization, and cDNA cloning of a Bowman-Birk type trypsin inhibitor from Apios americana Medikus tubers (2008), Biosci. Biotechnol. Biochem., 72, 171-178.
[Yang 2009] Yang, L.; Fang, Z.; Dicke, M.; van Loon, J.J.; Jongsma, M.A. The diamondback moth, Plutella xylostella, specifically inactivates Mustard Trypsin Inhibitor 2 (MTI2) to overcome host plant defence (2009), Insect Biochem. Mol. Biol., 39, 55-61.
[Ramos 2008] Ramos, V.d.a..S.; Silva, G.d.e..S.; Freire, M.G.; Machado, O.L.; Parra, J.R.; Macedo, M.L. Purification and characterization of a trypsin inhibitor from Plathymenia foliolosa seeds (2008), J. Agric. Food Chem., 56, 11348-11355.
[Taie 2008] Taie, S.; Ueki, M.; Chujo, K.; Asaga, T.; Iwanaga, Y.; Ono, J.; Maekawa, N. Urinary trypsin inhibitor ameliorates renal tissue oxygenation after ischemic reperfusion in rats (2008), J. Anesth., 22, 149-154.
[Nobuoka 2009] Nobuoka, T.; Mizuguchi, T.; Oshima, H.; Shibata, T.; Kaji, S.; Nagayama, M.; Meguro, M.; Mitaka, T.; Hirata, K. Impaired liver regeneration with humoral and genetic disturbances in urinary trypsin inhibitor-deficient mice (2009), Liver Int., 29, 979-987.
[Zhang 2009] Zhang, B.; Wang, D.F.; Fan, Y.; Zhang, L.; Luo, Y. Affinity purification of trypsin inhibitor with anti-Aspergillus flavus activity from cultivated and wild soybean (2009), Mycopathologia, 167, 163-171.
[Chaudhary 2008] Chaudhary, N.S.; Shee, C.; Islam, A.; Ahmad, F.; Yernool, D.; Kumar, P.; Sharma, A.K. Purification and characterization of a trypsin inhibitor from Putranjiva roxburghii seeds (2008), Phytochemistry, 69, 2120-2126.
[Zhang 2008b] Zhang, X.; Wang, H.; Ng, T.B. Isolation and characterization of a novel trypsin inhibitor from fresh lily bulbs (2008), Planta Med., 74, 546-550.
[Tsujimura 2008] Tsujimura, S.; Saito, K.; Nakayamada, S.; Tanaka, Y. Bolus infusion of human urinary trypsin inhibitor improves intractable interstitial pneumonia in patients with connective tissue diseases (2008), Rheumatology, 47, 907-913.
[Marcuschi 2010] Marcuschi, M.; Esposito, T.S.; Machado, M.F.; Hirata, I.Y.; Machado, M.F.; Silva, M.V.; Carvalho, L.B.; Oliveira, V.; Bezerra, R.S. Purification, characterization and substrate specificity of a trypsin from the Amazonian fish tambaqui (Colossoma macropomum) (2010), Biochem. Biophys. Res. Commun., 396, 667-673.
[Silva 2010] Silva, L.B.; Reis, A.P.; Pereira, E.J.; Oliveira, M.G.; Guedes, R.N. Partial purification and characterization of trypsin-like proteinases from insecticide-resistant and -susceptible strains of the maize weevil, Sitophilus zeamais (2010), Comp. Biochem. Physiol. B, 155, 12-19.
[Qi 2010] Qi, R.F.; Liu, Z.X.; Xu, S.Q.; Zhang, L.; Shao, X.X.; Chi, C.W. Small peptides derived from the Lys active fragment of the mung bean trypsin inhibitor are fully active against trypsin (2010), FEBS J., 277, 224-232.
[Barkia 2009] Barkia, A.; Bougatef, A.; Nasri, R.; Fetoui, E.; Balti, R.; Nasri, M. Trypsin from the viscera of Bogue (Boops boops): isolation and characterisation (2009), Fish Physiol. Biochem., 36, 893-902.
[Balti 2009] Balti, R.; Barkia, A.; Bougatef, A.; Ktari, N.; Nasri, M. A heat-stable trypsin from the hepatopancreas of the cuttlefish (Sepia officinalis): Purification and characterisation (2009), Food Chem., 113, 146-154.
[Guerrero-Beltran 2009] Guerrero-Beltran, J.; Estrada-Giron, Y.; Swanson, B.; Barbosa-Canovas, G. Pressure and temperature combination for inactivation of soymilk trypsin inhibitors (2009), Food Chem., 116, 676-679.
[Pereira 2009] Pereira, H.J.; Salgado, M.C.; Oliveira, E.B. Immobilized analogues of sunflower trypsin inhibitor-1 constitute a versatile group of affinity sorbents for selective isolation of serine proteases (2009), J. Chromatogr. B, 877, 2039-2044.
[Wati 2010] Wati, R.K.; Theppakorn, T.; Benjakul, S.; Rawdkuen, S. Trypsin inhibitor from 3 legume seeds: fractionation and proteolytic inhibition study (2010), J. Food Sci., 75, C223-C228.
[Avanzo 2009] Avanzo, P.; Sabotic, J.; Anzlovar, S.; Popovic, T.; Leonardi, A.; Pain, R.H.; Kos, J.; Brzin, J. Trypsin-specific inhibitors from the basidiomycete Clitocybe nebularis with regulatory and defensive functions (2009), Microbiology, 155, 3971-3981.
[Garcia Boy 2009] Garcia Boy, R.; Mier, W.; Nothelfer, E.M.; Altmann, A.; Eisenhut, M.; Kolmar, H.; Tomaszowski, M.; Kraemer, S.; Haberkorn, U. Sunflower trypsin inhibitor 1 derivatives as molecular scaffolds for the development of novel peptidic radiopharmaceuticals (2009), Mol. Imaging Biol., 12, 377-385.
[Prasad 2010] Prasad, E.R.; Dutta-Gupta, A.; Padmasree, K. Purification and characterization of a Bowman-Birk proteinase inhibitor from the seeds of black gram (Vigna mungo) (2010), Phytochemistry, 71, 363-372.
[Fuchise 2010] Fuchise, T.; Kishimura, H.; Yang, Z.H.; Kojoma, M.; Toyota, E.; Sekizaki, H. Atlantic cod trypsin-catalyzed peptide synthesis with inverse substrates as acyl donor components (2010), Chem. Pharm. Bull., 58, 484-487.
[Cai 2011] Cai, Q.F.; Jiang, Y.K.; Zhou, L.G.; Sun, L.C.; Liu, G.M.; Osatomi, K.; Cao, M.J. Biochemical characterization of trypsins from the hepatopancreas of Japanese sea bass (Lateolabrax japonicus) (2011), Comp. Biochem. Physiol. B, 159, 183-189.
[Ben Khaled 2011] Ben Khaled, H.; Jellouli, K.; Souissi, N.; Ghorbel, S.; Barkia, A.; Nasri, M. Purification and characterization of three trypsin isoforms from viscera of sardinelle (Sardinella aurita) (2011), Fish Physiol. Biochem., 37, 123-133.
[Zhou 2012] Zhou, L.; Ruan, M.; Cai, Q.; Liu, G.; Sun, L.; Su, W.; Cao, M. Purification, characterization and cDNA cloning of a trypsin from the hepatopancreas of snakehead (Channa argus) (2012), Comp. Biochem. Physiol. B, 161, 247-254.
[Khangembam 2015] Khangembam, B.K.; Chakrabarti, R. Trypsin from the digestive system of carp Cirrhinus mrigala: purification, characterization and its potential application (2015), Food Chem., 175, 386-394.